chlorophyll a/b binding light-harvesting protein PcbD
KEGG ortholog K08921
Symbol: pcbD

[Functional classification]
KEGG Orthology (KO) > Brite Hierarchies > Protein families: metabolism > Photosynthesis proteins
Photosynthesis proteins > Antenna proteins > Chlorophyll a/b binding light-harvesting protein (PCB) - Prochlorophyta [OT]

[References]
Bibby TS et al. Low-light-adapted Prochlorococcus species possess specific antennae for each photosystem. Nature 424:1051-4 (2003) PMID:12944966
